sepiapterin
Homo sapiens, Comparative Toxicogenomics Database, MeSH C016727

Sepiapterin results in increased activity of protein:
- NOS3 (PMID 11243424)

Sepiapterin results in decreased expression of protein:
- TFRC (PMID 24964743)

Effects on cell and tissue processes:
- Fluvastatin promotes the reaction [sepiapterin results in decreased iron ion transport], in Breast, Cell Line, Tumor (PMID 24964743)
- sepiapterin results in decreased iron ion transport, in Breast, Cell Line, Tumor (PMID 24964743)
